MNXR165681: UDP-N-acetylglucosamine--dolichyl-phosphate N-acetylglucosaminyltransferase

Reaction: UDP + an N-acetyl-alpha-D-glucosaminyl-phospho-di-trans,poly-cis-dolichol = UDP-N-acetyl-alpha-D-glucosamine + a di-trans,poly-cis-dolichyl phosphate
Not balanced or not checked.
Compounds:
- UDP (MNXM1102128; chebi:58223), C9H11N2O12P2, charge -3, SMILES O=C1C=CN([C@@H]2O[C@H](COP(=O)([O-])OP(=O)([O-])[O-])[C@@H](O)[C@H]2O)C(=O)N1
- an N-acetyl-alpha-D-glucosaminyl-phospho-di-trans,poly-cis-dolichol (MNXM1560878; rheaP:19508)
- UDP-N-acetyl-alpha-D-glucosamine (MNXM1104529; chebi:57705), C17H25N3O17P2, charge -2, SMILES CC(=O)N[C@H]1[C@@H](OP(=O)([O-])OP(=O)([O-])OC[C@H]2O[C@@H](N3C=CC(=O)NC3=O)[C@H](O)[C@@H]2O)O[C@H](CO)[C@@H](O)[C@@H]1O
- a di-trans,poly-cis-dolichyl phosphate (MNXM1560871; rheaP:19498)
EC numbers: 2.4.1.153 (UDP-N-acetylglucosamine--dolichyl-phosphate N-acetylglucosaminyltransferase)

The same reaction in each source database:
- Rhea 14693: a di-trans,poly-cis-dolichyl phosphate + UDP-N-acetyl-alpha-D-glucosamine = an N-acetyl-alpha-D-glucosaminyl-phospho-di-trans,poly-cis-dolichol + UDP
